Organism: Buchnera aphidicola subsp. Schizaphis graminum (strain Sg)

Sub-pathway: dUMP from dCTP (dUTP route)
Step 1 of 2: dCTP deaminase, gene dcd (BUsg_101), UniProt Q9ZHD8, EC 3.5.4.13
  dCTP + H2O + H(+) = dUTP + NH4(+) [RHEA:22680]
  Evidence for the pathway: by sequence model
Step 2 of 2: Deoxyuridine 5'-triphosphate nucleotidohydrolase, gene dut (BUsg_540), UniProt Q8K921, EC 3.6.1.23
  dUTP + H2O = dUMP + diphosphate + H(+) [RHEA:10248]
  Cofactors: Mg(2+)
  Function: This enzyme is involved in nucleotide metabolism: it produces dUMP, the immediate precursor of thymidine nucleotides and it decreases the intracellular concentration of dUTP so that uracil cannot be incorporated into DNA.
  Evidence for the pathway: by sequence model

Pathway: dUMP biosynthesis (pyrimidine metabolism) in Buchnera aphidicola subsp. Schizaphis graminum (strain Sg).
